Pathway figure: Towards precision oncology in advanced prostate cancer
Paper: Towards precision oncology in advanced prostate cancer. Sheng-Yu Ku, et al. Nat Rev Urol. ;16(11):645-654. PMC6858516, F4
Text mining of the figure suggests these Homo sapiens genes: CDK12, MSH2, MSH6, ATM, ATR, MLH1, PMS2, CHEK2, BRCA2, BRCA1

Caption: Germline or somatic mutations involving DNA repair genes, such as BRCA1, BRCA2, ATM and MSH2 are present in 20% of metastatic castration-resistant prostate cancers (mCRPCs). Loss of homologous recombination genes (such as BRCA2) has been associated with response to poly(ADP-ribose) polymerase (PARP) inhibitor (PARPi) treatment and platinum chemotherapy. Mutations in DNA mismatch repair (MMR) genes (for example, MSH2) results in hypermutation and microsatellite instability. Loss of CDK12 or deficiency in mismatch repair genes (dMMR) has been associated with response to checkpoint inhibitor therapy. CDK, cyclin-dependent kinase; DSB, double-strand breaks; RNA Pol II, RNA polymerase II.
